Organism: Petunia hybrida (Petunia)

Member: Benzyl alcohol O-benzoyltransferase, gene BEBT1, UniProt Q6E593, EC 2.3.1.196, 2.3.1.-, 2.3.1.224
  benzyl alcohol + benzoyl-CoA => benzyl benzoate + CoA [RHEA:30411] PMID:15286288
  benzyl alcohol + acetyl-CoA => benzyl acetate + CoA [RHEA:36147] PMID:15286288
  3-hydroxybenzyl alcohol + acetyl-CoA => 3-hydroxy-benzyl acetate + CoA [RHEA:64828] PMID:15286288
  3-hydroxybenzyl alcohol + benzoyl-CoA => 3-hydroxy-benzyl benzoate + CoA [RHEA:64832] PMID:15286288
  2-phenylethanol + benzoyl-CoA => phenethyl benzoate + CoA [RHEA:64840] PMID:15286288
  (3Z)-hex-3-en-1-ol + benzoyl-CoA => (3Z)-hex-3-en-1-yl benzoate + CoA [RHEA:64848] PMID:15286288
  (2E)-geraniol + acetyl-CoA => (2E)-geranyl acetate + CoA [RHEA:64624] PMID:15286288
  butan-1-ol + benzoyl-CoA => butyl benzoate + CoA [RHEA:64636] PMID:15286288
  (2E)-geraniol + benzoyl-CoA => (2E)-geranyl benzoate + CoA [RHEA:64844] PMID:15286288
  octan-1-ol + benzoyl-CoA => octyl benzoate + CoA [RHEA:64852] PMID:15286288
  Function: Involved in the production of volatile organic compounds (VOCs), including floral volatile benzenoids and phenylpropanoids (FVBP), in flowers of fragrant cultivars (e.g. cv. Mitchell and cv. V26), scent attracting pollinators (e.g. the night-active hawkmoth pollinator Manduca sexta) (PubMed:15286288, PubMed:20070567). Acyltransferase that catalyzes the transfer of benzoyl and acetyl moieties to a large variety of potential substrate alcohols, and involved in the formation of volatile esters benzyl benzoate and phenylethyl benzoate from benzoyl-CoA (PubMed:15286288, PubMed:17194766, PubMed:20070567). With acetyl-CoA, mainly active on benzyl alcohol, and, to a lower extent, on 3-hydroxybenzyl alcohol, geraniol, and 2-phenylethanol, but barely active on butanol, 1-octanol, 4-hydroxy-benzyl alcohol, 2-hexanol, cis-3-hexen-1-ol and linalool (PubMed:15286288). With benzoyl-CoA, mainly active on benzyl alcohol, but also efficient on several substrates, including 3-hydroxybenzyl alcohol, 2-phenylethanol, geraniol, butanol, cis-3-hexen-1-ol and 1-octanol (PubMed:15286288).
  Evidence for the pathway: experimental (PMID:15286288)

Pathway: benzoyl-CoA degradation (aromatic compound metabolism) in Petunia hybrida (Petunia).
